Text mining of the figure suggests these Homo sapiens genes: FN1, EDNRA, MAPK10, FOXP1, SKIL, TIA1
Text mining of the figure suggests these Mus musculus genes: Fn1, Ednra, Mapk10, Foxp1, Skil, Tia1

Caption: Ingenuity Pathway Analysis (IPA) of genes specifically overexpressed in β1-Arg389 transgenic mouse hearts. Shown is a TGFB1, TGFB2, and TGFB3 centered network, the top-ranked gene network based on the IPA scoring algorithm. The symbols, lines, and colors are the default settings (see http://analysis.ingenuity.com).
Paper: Differential coupling of Arg- and Gly389 polymorphic forms of the β1-adrenergic receptor leads to pathogenic cardiac gene regulatory programs  . Steven M. Swift, et al. Physiol Genomics. 2008 Sep;35(1):123-131. PMC2536824, F4
Pathway figure: Ingenuity Pathway Analysis (IPA) of genes specifically overexpressed in B1-Arg389 transgenic mouse hearts
